Alternate Carbon in Escherichia coli W
Subsystem of iEC1364_W, a genome-scale metabolic model of Escherichia coli W. It holds 2 reactions and 1 gene.
The model file names no subsystems; reactions are grouped by the subsystem or pathway that their identifiers have in BiGG, VMH, KEGG or MetaCyc, so a group may be only a fragment of its pathway.

1. Aconitate isomerase (spontaneous), EC 5.3.3.7
   Trans-Aconitate ⇌ Cis-Aconitate  (cytosol)
   Genes: none (spontaneous)

2. Trans-aconitate methyltransferase, EC 2.1.1.144
   Trans-Aconitate + S-Adenosyl-L-methionine → E-3-carboxy-2-pentenedioate 6-methyl ester + S-Adenosyl-L-homocysteine  (cytosol)
   Genes: tam [ECW_m1648]